Candidate Homo sapiens genes, from OCR of the figure and alias matching: IGF2, IGF1, INS, IGF2R, IGF1R, INSR, IRS1, IRS2, GRB2, SHE, PTEN, MDM2, PDK1, DEPTOR, BAD, TSC2, TSC1, RHEB

Caption: A schematic diagram of the insulin-like growth factor (IGF) signal transduction and main downstream effects. Both IGF-1 and IGF-2 could bind with plasma membrane IGF-1R and IGF-1/Insulin hybrid receptor leading to autophosphorylation of this target receptor in the intracellular β-subunits and thus triggering the catalytic function of the IGF-1R, while insulin binds only to the Insulin-R. IGFBPs could regulate the bioavailability of both IGF-1 and IGF-2 signaling cascades. The bioavailability of IGF-2 could also be regulated via binding to the IGF-2R which results in receptor-triggered internalization and endosomal degradation of IGF-2 in the lysosomes. Phosphorylated β-subunits could in turn create docking sites for the adaptor proteins IRS-1/2, and Shc that modulate the activation of two signaling pathways: PI3K/AKT and MAPK/ERK. Activation of the PI3K and AKT pathway leads to modulation of a variety of cell signaling cascades, such as regulation of TSC1/2 to suppress mTORC1 complex and modulation of 4EB-P1 and S6K1/2 phosphorylation, promoting cell survival via activation or suppression of major effectors like the Foxo transcription factors, BCL-2, BAD, and P27, upregulation of transformation of glucose to glycogen through suppression of GSK-3β, increasing protein synthesis, as well as suppressing apoptosis and autophagy. Activation of AKT family of kinases via PDK1 and mTORC2 leads to the phosphorylation at Thr308 and Ser473, respectively. Besides, docking of Grb2 to the phosphorylated IGF-1R β subunits could trigger the Ras/Raf/MEK/ERK axis. Shc binding to activated IGF-1R leads to stimulation of the MAPK/ERK cascade which regulates a kinase signaling pathway and eventually results in promoting cellular proliferation via enhancing transcription factors activities including ELK1.
Paper: The Interplay Between Non-coding RNAs and Insulin-Like Growth Factor Signaling in the Pathogenesis of Neoplasia. Soudeh Ghafouri-Fard, et al. Front Cell Dev Biol. 2021;9:634512. PMC7985092, F1
Pathway figure: Schematic diagram of the insulin-like growth factor (IGF) signal transduction and main downstream effects
